# Telbivudine Action Pathway (SMP0125894, PW127466)

Organism: Homo sapiens
Category: Drug Action

## Summary
Telbivudine is a synthetic thymidine nucleoside analog with specific activity against the hepatitis B virus. It is administered orally. Telbivudine is the unmodified β–L enantiomer of the naturally occurring nucleoside, thymidine. It undergoes phosphorylation via interaction with cellular kinases to form the active metabolite, telbivudine 5'-triphosphate. Telbivudine 5'–triphosphate inhibits HBV DNA polymerase (reverse transcriptase) by competing with the natural substrate, thymidine 5'–triphosphate. This leads to the chain termination of DNA synthesis, thereby inhibiting viral replication. Incorporation of telbivudine 5'–triphosphate into viral DNA also causes DNA chain termination, resulting in inhibition of HBV replication. Telbivudine inhibits anticompliment or second-strand DNA. This causes DNA chain termination, preventing the growth of viral DNA. Less Viral DNA is transported into the nucleus, therefore, less viral DNA is integrated into the host DNA. Less viral proteins produced, fewer viruses can form.

## Compounds and other labels in the diagram
Adenosine diphosphate; Adenosine triphosphate; Protein; Telbivudine; Thymidine; Triphosphate

## References
PMID 19225726, PMID 18063258, PMID 17477811, PMID 17139284, PMID 17016423, PMID 19344240, PMID 18798704, PMID 18069753, PMID 17722961, PMID 16981973, PMID 29126136, PMID 18201580, PMID 17724496